EC 3.10.1.1: N-sulfoglucosamine sulfohydrolase

Reaction catalysed:
- N-sulfo-D-glucosamine + H2O = D-glucosamine + sulfate
Other names: sulfoglucosamine sulfamidase; sulphamidase
Class: Hydrolases (EC 3.-.-.-) > Acting on sulfur-nitrogen bonds (EC 3.10.-.-) > Acting on sulfur-nitrogen bonds (EC 3.10.1.-)
Rhea reactions: N-sulfo-D-glucosamine + H2O = D-glucosamine + sulfate (RHEA:17881)
Cofactors recorded on its proteins: Ca(2+) (1)

Swiss-Prot proteins (1 in 1 organisms):
- Homo sapiens (Human): SGSH (P51688)
